Fatty acid biosynthesis in Magnetococcus marinus (strain ATCC BAA-1437 / JCM 17883 / MC-1)

Class: Lipid metabolism

Member: Acyl carrier protein, gene acpP (Mmc1_1873), UniProt A0L8T8
  Location: Cytoplasm
  Function: Carrier of the growing fatty acid chain in fatty acid biosynthesis.
  Evidence for the pathway: by sequence model
